Organism: Homo sapiens
Source: CORUM
Cell line: HeLa nuclear extract
Purification: anti bait coimmunoprecipitation
Reference: PMID 12724401

Subunits (6):
- BLM (BLM RecQ like helicase): RecQ-like DNA helicase BLM
- RMI1 (RecQ mediated genome instability 1): RecQ-mediated genome instability protein 1
- RPA1 (replication protein A1): Replication protein A 70 kDa DNA-binding subunit
- RPA2 (replication protein A2): Replication protein A 32 kDa subunit
- RPA3 (replication protein A3): Replication protein A 14 kDa subunit
- TOP3A (DNA topoisomerase III alpha): DNA topoisomerase 3-alpha

Complex: BLM complex II
Another subunit of the complex was found in the analysis, which has not been further characterized: BLAPp100.
Synonyms: BLM-CII complex
Functions: nucleus; DNA repair; DNA damage response; chromosome organization
Disease: BLM complex II is involved in Bloom syndrome (BS).
